Retinyl Esters
Mus musculus, Comparative Toxicogenomics Database, MeSH D000084562

Effects on cell and tissue processes:
- [Cadmium affects metabolic process] which results in increased abundance of Retinyl Esters, in Brain (PMID 34381081)
